Target family: Other pattern recognition receptors
Class: protein

Members:
1. stimulator of interferon response cGAMP interactor 1: STING1 (stimulator of interferon response cGAMP interactor 1)